EC 1.3.1.92: artemisinic aldehyde Delta(11(13)) reductase

Reaction catalysed:
- (11R)-dihydroartemisinic aldehyde + NADP(+) = (+)-artemisinic aldehyde + NADPH + H(+)
Comments:
- Cloned from Artemisia annua.
- In addition to the reduction of artemisinic aldehyde it is also able to a lesser extent to reduce artemisinic alcohol and artemisinic acid.
- Part of the biosyntheis of artemisinin.
Class: Oxidoreductases (EC 1.-.-.-) > Acting on the CH-CH group of donors (EC 1.3.-.-) > With NAD(+) or NADP(+) as acceptor (EC 1.3.1.-)
Rhea reactions: (11R)-dihydroartemisinic aldehyde + NADP(+) = (+)-artemisinic aldehyde + NADPH + H(+) (RHEA:32883)
Cofactors recorded on its proteins: FMN (1)
Pathways recorded on its proteins:
- Sesquiterpene biosynthesis (1)

Swiss-Prot proteins (1 in 1 organisms):
- Artemisia annua (Sweet wormwood): DBR2 (C5H429)
